Reaction: 3 S-adenosyl-L-homocysteine + 3 H(+) + a [ribulose-1,5-bisphosphate-carboxylase]-N6,N6,N6-trimethyl-L-lysine = 3 S-adenosyl-L-methionine + a [ribulose-1,5-bisphosphate-carboxylase]-lysine
Mass and charge balanced.
Compounds:
- S-adenosyl-L-homocysteine (MNXM1102167; chebi:57856), C14H20N6O5S, charge 0, SMILES NC1=NC=NC2=C1N=CN2[C@@H]1O[C@H](CSCC[C@H]([NH3+])C(=O)[O-])[C@@H](O)[C@H]1O
- H(+) (MNXM1; mnx:PROTON), H, charge 1, SMILES [H+]
- a [ribulose-1,5-bisphosphate-carboxylase]-N6,N6,N6-trimethyl-L-lysine (MNXM738971; metacycM:Rubisco-trimethylated-lysine), C9H19N2O*2, charge 1, SMILES [*]N[C@@H](CCCC[N+](C)(C)C)C([*])=O
- S-adenosyl-L-methionine (MNXM1363767; chebi:59789), C15H23N6O5S, charge 1, SMILES C[S+](CC[C@H]([NH3+])C(=O)[O-])C[C@H]1O[C@@H](N2C=NC3=C2N=CN=C3N)[C@H](O)[C@@H]1O
- a [ribulose-1,5-bisphosphate-carboxylase]-lysine (MNXM729236; metacycM:Rubisco-lysine), C6H13N2O*2, charge 1, SMILES [*]N[C@@H](CCCC[NH3+])C([*])=O

The same reaction in each source database:
- MetaCyc: 3 S-adenosyl-L-methionine + a [ribulose-1,5-bisphosphate-carboxylase]-lysine => a [ribulose-1,5-bisphosphate-carboxylase]-N6,N6,N6-trimethyl-L-lysine + 3 S-adenosyl-L-homocysteine + 3 H+

Names: [ribulose-bisphosphate carboxylase]-lysine N-methyltransferase
EC numbers: 2.1.1.127 ([ribulose-bisphosphate carboxylase]-lysine N-methyltransferase)
Source identifiers: MetaCyc 2.1.1.127-RXN
MetaNetX MNXR115037
